# Avermectin B2a monosaccharide + dTDP-L-oleandrose <=> Avermectin B2a + dTDP
KEGG reaction R06485

Equation
Avermectin B2a monosaccharide + dTDP-L-oleandrose <=> Avermectin B2a + dTDP

Compounds
- dTDP (C00363, C10H16N2O11P2)
- dTDP-L-oleandrose (C11921, C17H28N2O14P2)
- Avermectin B2a monosaccharide (C11973, C41H62O12)
- Avermectin B2a (C11975, C48H74O15)

Substrate-product pairs
- dTDP / dTDP-L-oleandrose (RC00005)
- Avermectin B2a monosaccharide / Avermectin B2a (RC00049)

Pathways
- Biosynthesis of 12-, 14- and 16-membered macrolides (map00522)

Enzymes
- (EC 2.4.1.-)

Orthologs
- dTDP-L-oleandrosyltransferase (aveBI, K14375)

Comment
- glycosyl transferase,AveB1
